Pathway figure: Upstream and downstream pathways of CARD9
Paper: The adaptor protein CARD9, from fungal immunity to tumorigenesis. Ying Wang, et al. Am J Cancer Res. 2020;10(8):2203-2225. PMC7471374, F2
Candidate Homo sapiens genes, from OCR of the figure and alias matching: TLR2, TLR4, SYK, IRAK1, IRAK4, TRAF2, CARD9, TRAF6, BCL10, MYD88

Caption: The upstream and downstream pathways of CARD9. Dectin-1 bears an hemITAM and mediates intracellular signaling directly via Syk, it mainly senses β-glucans in fungal cell walls; Dectin-2 and Mincle mediate intracellular signaling indirectly via association with an ITAM-containing adaptor molecule called FcRγ and Syk. And Dectin-2 mainly recognizes α-mannose, while Mincle majorly senses amphiphilic glycolipids. Dectin-3 couples with an unknown signaling adaptor to initiate Syk and can also recognize α-mannans. TLRs are also transmembrane receptors. They are capable of recognizing diverse PAMPs such as lipopolysaccharide (LPS), peptidoglycan and nucleic acids of fungal, bacterial and viral components. The signaling transmission mediated by TLRs demands specific intracellular signaling adaptors including MyD88. CARD9 transduces signals downstream of Syk to the canonical NF-κB pathway through cooperating with BCL10 and MALT1 for pro-inflammatory responses. Syk activates PKCδ and Vav proteins, which promote the activation of CARD9; RIP2 associates with CARD9, IRAK4, and TRAF6 to mediate activation of NF-κB and MAPKs. IKK complex consists of IKKα, IKKβ, and IKKγ, among which IKKγ is required for connecting with downstream molecules. MALT1 is responsible for relaying the signal from BCL10 to the IKK complex. Upon stimulation, IKKγ mediates ubiquitination and causes NF-κB to locate to the cell nucleus, thus inducing gene transcription of cytokine production.
